# mmu-miR-495-3p

Organism: Mus musculus
Source: miRTarBase
Content: experimentally tested microRNA to target interactions; genes are those of the organism named

Repressed targets with strong evidence (5):
- Bdnf (brain derived neurotrophic factor): ELISA, Luciferase reporter assay, Microarray, qRT-PCR; PMID 20921386
- Dnmt3a (DNA methyltransferase 3A): Luciferase reporter assay, qRT-PCR, Western blot, LacZ reporter assay (site UAGGAGGCGAACUUUUUGUUU, AGAGGGGUUUUCUGUUUGUUU); PMID 24530979
- Ets1 (Ets proto-oncogene 1, transcription factor): Luciferase reporter assay, Western blotting, qRT-PCR, RNA pull down assay (site TGGGGGAGTTTTTGGTTTGTTT); PMID 37285055
- Onecut1 (one cut domain, family member 1): Luciferase reporter assay, qRT-PCR (site AAACCAGUGCACUCUCUUUGUUUGUUA, AAACCAGUGCACUCUCUUUGUUACUUA); PMID 19913497
- Tug1 (taurine upregulated gene 1): Luciferase reporter assay, Western blotting, qRT-PCR, RNA pull down assay (site CCAAAATGCCGUUTGTTTGTTT); PMID 37285055

Weak evidence from HITS-CLIP, PMID 19536157 (1):
- Tedc1 (tubulin epsilon and delta complex 1)

Weak evidence from HITS-CLIP, PMID 21258322 (58):
9330159F19Rik, Acer1, Ado, Adora2a, Adra2b, Ajuba, Ccl9, Cdk7, Cflar, Dcaf17, Denr, Ecm2, Faf1, Fam227a, Fbxo42, Fgfr1, Fubp3, Glrx2, Gmeb1, Gucy2f, Hspa13, Hycc2, Kdm5a, Knop1, Lnpk,
Lrig2, Lsm6, Ncam1, Nlgn2, Pex13, Pla2g15, Plaur, Plek, Ppih, Prkag2, Prrg4, Pycr1, Rbm34, Rcan3, Samd8, Satb1, Scn7a, Senp5, Sertad3, Sgms2, Sgo2a, Slc15a1, Slc25a51, Slc35e1, Slc8b1,
Syt15, Tars2, Tfam, Wfdc12, Wipf2, Xrcc2, Zbtb21, Zfp799

Weak evidence from HITS-CLIP, PMID 23142080 (6):
- Ankrd29 (ankyrin repeat domain 29)
- Cdkn1b (cyclin dependent kinase inhibitor 1B)
- Cpeb3 (cytoplasmic polyadenylation element binding protein 3)
- Ogn (osteoglycin)
- Set (SET nuclear proto-oncogene)
- Tmem41b (transmembrane protein 41B)

Weak evidence from HITS-CLIP, PMID 23597149 (1):
Scamp1

Weak evidence from HITS-CLIP, PMID 25083871 (130):
- Bhmt2 (betaine-homocysteine methyltransferase 2)
- Zfp106 (zinc finger protein 106)
- Hdx (highly divergent homeobox)
- Tlk2 (tousled-like kinase 2 (Arabidopsis))
- Camsap2 (calmodulin regulated spectrin-associated protein family, member 2)
- Erich5 (glutamate rich 5)
- Plekhm3 (pleckstrin homology and RUN domain containing M3)
- Cxxc4 (CXXC finger 4)
- Ephb2 (Eph receptor B2)
- Igsf3 (immunoglobulin superfamily, member 3)
- Uri1 (URI1, prefoldin-like chaperone)
- Adamts5 (ADAM metallopeptidase with thrombospondin type 1 motif 5)
- Bend4 (BEN domain containing 4)
- Edem3 (ER degradation enhancer, mannosidase alpha-like 3)
- Vamp4 (vesicle-associated membrane protein 4)
- Riok3 (RIO kinase 3)
- Prb1b (proline-rich protein BstNI subfamily 1B)
- Mef2c (myocyte enhancer factor 2C)
- Gmip (Gem-interacting protein)
- Gpr12 (G-protein coupled receptor 12)
- Gna13 (guanine nucleotide binding protein, alpha 13)
- Rnf168 (ring finger protein 168)
- Ppm1k (protein phosphatase 1K (PP2C domain containing))
- Rrad (Ras-related associated with diabetes)
- Cox15 (cytochrome c oxidase assembly protein 15)
- Espnl (espin-like)
- Kras (Kras proto-oncogene, GTPase)
- Nup107 (nucleoporin 107)
- Hapln1 (hyaluronan and proteoglycan link protein 1)
- Zmat1 (zinc finger, matrin type 1)
- Hnrnpul2 (heterogeneous nuclear ribonucleoprotein U-like 2)
- Srpk2 (serine/arginine-rich protein specific kinase 2)
- Ezr (ezrin)
- Onecut2 (one cut domain, family member 2)
- Tcf7 (transcription factor 7, T cell specific)
- Calml3 (calmodulin-like 3)
- Wnt5a (WNT family member 5A)
- Ubtd2 (ubiquitin domain containing 2)
- Zfp92 (zinc finger protein 92)
- Slf2 (SMC5-SMC6 complex localization factor 2)
- Ino80d (INO80 complex subunit D)
- Ice2 (interactor of little elongation complex ELL subunit 2)
- Dusp10 (dual specificity phosphatase 10)
- Gata1 (GATA binding protein 1)
- Ranbp3l (RAN binding protein 3-like)
- Gpr107 (G protein-coupled receptor 107)
- Scn3a (sodium channel, voltage-gated, type III, alpha)
- Skint7 (selection and upkeep of intraepithelial T cells 7)
- Tacc1 (transforming, acidic coiled-coil containing protein 1)
- Tdrd1 (tudor domain containing 1)
- Apol10b (apolipoprotein L 10B)
- P2ry1 (purinergic receptor P2Y, G-protein coupled 1)
- Eno2 (enolase 2, gamma neuronal)
- Chml (choroideremia-like)
- Slc8a1 (solute carrier family 8 (sodium/calcium exchanger), member 1)
- Hoxd12 (homeobox D12)
- Pgm3 (phosphoglucomutase 3)
- Preb (prolactin regulatory element binding)
- Npr3 (natriuretic peptide receptor 3)
- Rhobtb1 (Rho-related BTB domain containing 1)
- Gm5148 (predicted gene 5148)
- Sod2 (superoxide dismutase 2, mitochondrial)
- Nrxn3 (neurexin III)
- Usp54 (ubiquitin specific peptidase 54)
- Rc3h2 (ring finger and CCCH-type zinc finger domains 2)
- Chl1 (cell adhesion molecule L1-like)
- Il17re (interleukin 17 receptor E)
- Map4 (microtubule-associated protein 4)
- Mllt3 (myeloid/lymphoid or mixed-lineage leukemia; translocated to, 3)
- Foxp2 (forkhead box P2)
- Bbx (bobby sox HMG box containing)
- Gsk3b (glycogen synthase kinase 3 beta)
- Cnnm3 (cyclin M3)
- Gskip (GSK3B interacting protein)
- Pfkl (phosphofructokinase, liver, B-type)
- Dcp2 (decapping mRNA 2)
- Nacc2 (nucleus accumbens associated 2, BEN and BTB (POZ) domain containing)
- Ttll7 (tubulin tyrosine ligase-like family, member 7)
- Alg6 (ALG6 alpha-1,3-glucosyltransferase)
- Sh3bgrl (SH3-binding domain glutamic acid-rich protein like)
- E4f1 (E4F transcription factor 1)
- Arhgef18 (Rho/Rac guanine nucleotide exchange factor 18)
- Kctd10 (potassium channel tetramerisation domain containing 10)
- Fzd6 (frizzled class receptor 6)
- Rplp0 (ribosomal protein lateral stalk subunit P0)
- Hykk (hydroxylysine kinase 1)
- Ubn2 (ubinuclein 2)
- Tgfb2 (transforming growth factor, beta 2)
- Plau (plasminogen activator, urokinase)
- Slco5a1 (solute carrier organic anion transporter family, member 5A1)
- Zfp871 (zinc finger protein 871)
- Mau2 (MAU2 sister chromatid cohesion factor)
- Sgsm2 (small G protein signaling modulator 2)
- Utp4 (UTP4 small subunit processome component)
- Kif1c (kinesin family member 1C)
- Scmh1 (Scm polycomb group homolog 1)
- Deptor (DEP domain containing MTOR-interacting protein)
- Cul5 (cullin 5)
- Slc35f1 (solute carrier family 35, member F1)
- Megf10 (multiple EGF-like-domains 10)
- Zfp619 (zinc finger protein 619)
- Hmgxb4 (HMG box domain containing 4)
- Elavl1 (ELAV like RNA binding protein 1)
- Onecut3 (one cut domain, family member 3)
- Supt16 (SPT16, facilitates chromatin remodeling subunit)
- Med28 (mediator complex subunit 28)
- D630023F18Rik (RIKEN cDNA D630023F18 gene)
- Cmtr2 (cap methyltransferase 2)
- Rnf6 (ring finger protein (C3H2C3 type) 6)
- Cutal (cutA divalent cation tolerance homolog-like)
- Ptprg (protein tyrosine phosphatase receptor type G)
- Pcdhb17 (protocadherin beta 17)
- Pgpep1 (pyroglutamyl-peptidase I)
- Boc (BOC cell adhesion associated, oncogene regulated)
- Arfip1 (ARF interacting protein 1)
- Syn2 (synapsin II)
- Abraxas1 (BRCA1 A complex subunit)
- Zic1 (zinc finger protein of the cerebellum 1)
- Gm5464 (predicted gene 5464)
- Krt222 (keratin 222)
- Extl1 (exostosin-like glycosyltransferase 1)
- Bri3bp (Bri3 binding protein)
- Lpp (LIM domain containing preferred translocation partner in lipoma)
- Sall1 (spalt like transcription factor 1)
- Slc10a4 (solute carrier family 10 (sodium/bile acid cotransporter family), member 4)
- Arl8a (ADP-ribosylation factor-like 8A)
- Sirt6 (sirtuin 6)
- Gpr183 (G protein-coupled receptor 183)
- Ube4a (ubiquitination factor E4A)
- Lrrc40 (leucine rich repeat containing 40)
